SynGO synapse annotation of Ston2
Organism: Rattus norvegicus
Type: Gene Ontology causal activity model
Rationale: In both figures 1 and 3, the authors used synaptic vesicle proteins tagged with pH sensitive pHlourins to monitor synaptic vesicle endocytosis. The fluorescence of synapses expressing the pHlourin tagged proteins were measured in rat hippocampal neurons in culture. siRNAs targeting stonin 2 were used to knockdown the protein. The neurons were stimulated with 40 APs at 20 Hz and then allowed to recover, with the decay of the pHlourin signal a measure of endocytosis. Stonin 2 knockdown reduces endocytosis using multiple pHlourins.. Experimental description: From the supplemental experimental procedures, "Primary cultures of rat hippocampal neurons were prepared from E19 rat pups..."
Gene products: Ston2

Annotated activities:
1. activity of Ston2 [RNAi, cell-based assay, genetically encoded fluorescent electrophysiology assay: PMID 22727701]
   part of: synaptic vesicle endocytosis (occurs in hippocampal formation) [PMID 22727701]